Pathway figure: Wnt/Beta-catenin signaling pathway
Paper: Molecular Genetics of Colorectal Cancer: An Overview. Irfan M. Hisamuddin, et al. Curr Colorectal Cancer Rep. ;2(2):53-59. PMC2597811, F2

Caption: The Wnt/β-catenin signaling pathway. Readers are referred to the text for a detailed description of the pathway. βCat—β-catenin; CtBP—C-terminal binding protein; Dsh—disheveled; Fz—frizzled; Gro—Groucho; GSK—glycogen synthase kinase 3β; LRP—low-density lipoprotein receptor-related protein; TCF—T-cell factor.
